Organism: Varicella-zoster virus (strain Dumas) (HHV-3) (Human herpesvirus 3)

Member: Thymidylate synthase, gene ORF13, UniProt P09249, EC 2.1.1.45
  dUMP + (6R)-5,10-methylene-5,6,7,8-tetrahydrofolate = 7,8-dihydrofolate + dTMP [RHEA:12104]

Pathway: dTTP biosynthesis (pyrimidine metabolism) in Varicella-zoster virus (strain Dumas) (HHV-3) (Human herpesvirus 3).
